MNXR155051: Carnitine acyltransferase II (5Z-octenoyl-CoA forming)

Reaction: (5Z)-octenoyl-CoA (MNXM1093467) + (R)-carnitine (MNXM1105737) = (5Z)-octenoyl-l-carnitine (MNXM1093468) + CoA (MNXM727276)
Not balanced or not checked.
Compounds:
- (5Z)-octenoyl-CoA (MNXM1093467; biggM:oc5coa)
- (R)-carnitine (MNXM1105737; chebi:16347), C7H15NO3, charge 0, SMILES C[N+](C)(C)C[C@H](O)CC(=O)[O-]
- (5Z)-octenoyl-l-carnitine (MNXM1093468; biggM:oc5crn)
- CoA (MNXM727276; chebi:57287), C21H32N7O16P3S, charge -4, SMILES CC(C)(COP(=O)([O-])OP(=O)([O-])OC[C@H]1O[C@@H](N2C=NC3=C2N=CN=C3N)[C@H](O)[C@@H]1OP(=O)([O-])[O-])[C@@H](O)C(=O)NCCC(=O)NCCS

The same reaction in each source database:
- BiGG CAT2815_m (Carnitine acyltransferase II (5Z-octenoyl-CoA forming)): L-Carnitine + (5Z)-octenoyl-CoA = Coenzyme A + (5Z)-octenoyl-l-carnitine
- BiGG CATC5ZOC_x (Carnitine acyltransferase (5Z-octenoyl-CoA)): Coenzyme A + (5Z)-octenoyl-l-carnitine = L-Carnitine + (5Z)-octenoyl-CoA
